Asparagine: A Metabolite to Be Targeted in Cancers
Asparagine: A Metabolite to Be Targeted in Cancers. Jie Jiang, et al. Metabolites. 2021 Jun;11(6):402. PMC8234323, F3

Signaling pathways regulated by asparagine or its depletion. (A) Asparagine activates mTORC1 through Arf1 or through importing other amino acids. Asparagine can also maintain mTORC1 activity during ETC inhibition. (B) Asparagine can directly bind to LCK or LKB1 to modulate their activities. As a result, asparagine is a positive regulator of TCR signaling and a negative regulator of AMPK pathway. (C) Asparagine depletion activates MAPK pathway through the induction of RTKs. MAPK activation leads to the engagement of MYC-SLC7A5 axis to support amino acid uptake, which subsequently activates mTORC1/eIF4e to support the translation of ATF4 protein.

Candidate Homo sapiens genes, from OCR of the figure and alias matching: ARF1, SLC7A5, MYC, EIF4E, ASNS, ATF4, CD4, LCK
Candidate Mus musculus genes, from OCR of the figure and alias matching: Arf1, Slc7a5, Myc, Eif4e, Asns, Atf4, Cd4, Lck
